Causal activity model. Organism: Danio rerio.

1. mechanosensitive monoatomic ion channel activity, enabled by piezo2a [mutant phenotype: PMID 32251670]
   occurs in: bulbus arteriosus [PMID 32251670]
   is causally upstream of or within step 3 (outflow tract morphogenesis) [mutant phenotype: PMID 32251670]; step 2 (aortic valve morphogenesis) [mutant phenotype: PMID 32251670]
2. aortic valve morphogenesis
   occurs in: ventriculo bulbo valve [PMID 32251670]
3. outflow tract morphogenesis
   occurs in: bulbus arteriosus [PMID 32251670]

Gene products: piezo2a

Model: Piezo gene couples hemodynamic forces to outflow tract, aortic valve development (Drer)